Pathway figure: High Flux Through the Oxidative Pentose Phosphate Pathway Lowers Efficiency in Developing Camelina Seeds
Paper: High Flux Through the Oxidative Pentose Phosphate Pathway Lowers Efficiency in Developing Camelina Seeds. Lisa M. Carey, et al. Plant Physiol. 2020 Jan;182(1):493-506. PMC6945844, F3
Text mining of the figure suggests these Homo sapiens genes: HP, CIT, MAL

Caption: Flux maps showing carbon fluxes through central metabolism in developing embryos of C. sativa. Embryos were cultured under dark (A), physiological (B), and high light (C) conditions for 6 (A, B) or 9 (C) d with U-13C Ala, or U-13C Gln, or 1-13C Glc, or 80% 1,2-13C Glc and 20% U-13C Glc (4 labeling experiments per light condition, ≥3 replicates per experiment). The labeling, uptake, and growth rate data were used to quantify the metabolic fluxes by 13C-MFA. Arrow sizes correspond to flux intensity and boxes represent metabolites that were modeled as a single pool across compartments. Values are in units of nmol substrate C embryo−1 d−1 and indicate the average net flux ± 90% confidence interval (see “Materials and Methods”). AcCoA, acetyl coenzyme A; AKG, α-ketoglutarate; C, cytosolic; CIT, citrate; CO2, carbon dioxide; E4P, erythrose 4-phosphate; ext, external; FUM, fumarate; G3P, glyceraldehyde 3-phosphate; HP, hexose phosphate; MAL, malate; OAA, oxaloacetic acid; P, plastidic; P5P, ribose 5-phosphate; PEP, phosphoenolpyruvic acid; PYR, pyruvate; S7P, sedoheptulose 7-phosphate; TAG, triacylglycerol; TP, triose phosphate; Wall, cell wall carbohydrates.
